Organism: Mus musculus

Receptors in cell-cell communication lists:
Slc5a8 (Sodium-coupled monocarboxylate transporter 1): listed by MEBOCOST; metabolite transporter

Ligand: Iodide